N(7)-methylguanine-tRNA biosynthesis in Corynebacterium glutamicum (strain ATCC 13032 / DSM 20300 / JCM 1318 / BCRC 11384 / CCUG 27702 / LMG 3730 / NBRC 12168 / NCIMB 10025 / NRRL B-2784 / 534)

Class: tRNA modification

Member: tRNA (guanine-N(7)-)-methyltransferase, gene trmB (Cgl2865), UniProt Q8NLS3, EC 2.1.1.33
  guanosine(46) in tRNA + S-adenosyl-L-methionine = N(7)-methylguanosine(46) in tRNA + S-adenosyl-L-homocysteine [RHEA:42708]
  Evidence for the pathway: by sequence model
